4-ipomeanol
Homo sapiens, Comparative Toxicogenomics Database, MeSH C001470

Interactions in context:
- CYP1A2 protein results in increased activity of 4-ipomeanol (PMID 15892579)
- CYP2C19 protein results in increased activity of 4-ipomeanol (PMID 15892579)
- CYP2D6 protein results in increased activity of 4-ipomeanol (PMID 15892579)
- CYP3A4 protein results in increased activity of 4-ipomeanol (PMID 15892579)
